EC 2.3.1.26: sterol O-acyltransferase (BRENDA) (part 1 of 13)
Reaction: acyl-CoA + cholesterol = CoA + cholesterol ester
Class: Transferases > Acyltransferases > Transferring groups other than aminoacyl groups
Synonyms: A2, ACAT, ACAT-1, ACAT-2, ACAT1, ACAT2, acyl coenzyme A-cholesterol-O-acyltransferase, acyl coenzyme A: cholesteryl acyltransferase, acyl-CoA cholesterol acyltransferase, acyl-CoA cholesterol O-acyltransferase, acyl-CoA: cholesterol acyltransferase, acyl-CoA:cholesterol acyltransferase, acyl-CoA:cholesterol acyltransferase 1, acyl-CoA:cholesterol acyltransferase 2, acyl-coA:cholesterol o-acyl transferase 2, acyl-coenzyme A: cholesterol acyltransferase, acyl-coenzyme A:cholesterol acyltransferase, acyl-coenzyme A:cholesterol acyltransferase 1, acyl-coenzyme A:cholesterol acyltransferase 2, acyl-coenzyme A:cholesterol acyltransferase-1, acyl-coenzyme A:cholesterol O-acyltransferase, acyl-coenzymeA cholesterol acyltransferase, acyl-coenzymeA:cholesterol acyl-transferase, acylcoenzyme A:cholesterol O-acyltransferase, acyltransferase, cholesterol, AsAT, cholesterol acyltransferase, cholesterol acyltransferase 2, cholesterol ester synthase, cholesterol ester synthetase, cholesteryl ester synthetase, hACAT, hACAT-1, hACAT-2, hACAT1, SOAT, Soat1, Soat2, sterol O-acyltransferase 2, sterol-ester synthase, sterol-ester synthetase, steroyl O-acyltransferase 1, steroyl O-acyltransferase 2
MetaCyc pathways: sterol:steryl ester interconversion (yeast)
KEGG pathways: Steroid biosynthesis

Protein:
- Rattus norvegicus, Saccharomyces cerevisiae, Helicoverpa zea, Homo sapiens, Sus scrofa, Cavia porcellus, Cricetulus griseus, Mus musculus, Oryctolagus cuniculus, Platyrrhini, Gallus gallus, Bos taurus, Alligator mississippiensis, Candida albicans, Mammalia, Mesocricetus auratus, Coturnix coturnix [Sgoutas 1970, Taketani 1979, Billheimer 1985, Chang 1983, Tabas 1990, Simpson 1980, Doolittle 1982a, Kinnunen 1988, Helgerud 1981, Marco 1986, Brecher 1980, Suckling 1983, Doolittle 1982b, Kaduce 1978, Einarsson 1989, Cadigan 1988, Kwok 1984, Becker 1994, Cheng 1995, Green 1996, Yu 1996, Kerkhoff 1997, Chang 1997, Matsuda 1998, Khelef 1998]
- further papers [Anderson 1998, Vajda 1999, Lee 2000, Lu 2002, Yu 2002, Kim 2005, Kim 2004, Gelain 2006, Ban 2006, Benfatti 2007, Kharbanda 2005, Ohshiro 2007, Zamorano-Leon 2006, Freeman 2005, Gelain 2005, Song 2008, Fujiwara 2007, Parini 2008, Terasaka 2007, Ikenoya 2007, Pramfalk 2007, An 2007, Kitamura 2007, Lee 2008, Hans 2008]
- further papers [An 2008, Choi 2007, He 2007, Takahashi 2008, Miike 2008, Rho 2007, Lam 2008, Thewke 2009, Asano 2009a, Asano 2009b, Jin 2009, Xin 2009, Kanome 2008, Choi 2008, Antalis 2009, Locke 2008, Chang 2010, Hu 2010, Ohta 2010, Zhan 2015, Lin 2020]
- ACAT1 expressed by CHO cells; ACAT2 expressed by CHO cells; Chlorocebus aethiops [Ohshiro 2007]
- African green monkey; Chlorocebus aethiops, Chlorocebus sabaeus [Das 2008a, Das 2008b]
- C57B1/6; Mus musculus, Mus musculus C57/BL6 [Bose 2005]
- Syrian hamster; Mesocricetus auratus [Vojtassakova 2007]
- expression in chinese hamster ovary cells, isoform ACAT2; Homo sapiens [Lin 2003]
- inbred strains with high/low response in low-density lipoprotein cholesterol to dietary cholesterol and fat, resp.; Monodelphis domestica [Kushwaha 2004]
- isoform ACAT1; Homo sapiens [Zhang 2003]
- isoforms ACTA1 and ACAT2, overexpression in rat hepatoma McA-RH7777 cells; Homo sapiens [Liang 2004]
- male Sprague-Dawley strain; Rattus norvegicus, Rattus norvegicus male Sprague-Dawley [Miller 1987, Tavani 1982, Erickson 1980]
- male Wistar strain; Rattus norvegicus, Rattus norvegicus male Wistar [Balasubramaniam 1978, Bhuvaneswaran 1997]
- male wistar rat; Rattus norvegicus [Adameova 2007]
- male, F1B hybrid, fed with a modified version of the NIH-07 open formula, cereal-based rodent diet enriched with one out of 4 dietary fatty acids; Mesocricetus auratus [Lee 2004]
- pigeon; Columba sp. [Chang 1983, Chang 1997]
- recombinant isoforms ACAT1 and ACAT2; Chlorocebus aethiops [Temel 2003]
- recombinant isoforms ACAT1 and ACAT2 with His-tag each; Homo sapiens [Liu 2005]
- transforming growth factor-beta1 increases enzyme expression 2fold with an increase in activity of 1.8fold during differentiation of monocytes to macrophages. Addition of transforming growth factor-beta1 after differentiation does not alter enzyme expression; Homo sapiens [Hori 2004]
- ARE2 (P53629); Saccharomyces cerevisiae [Yu 1996]
- G1SUQ0; Oryctolagus cuniculus [Shibuya 2018]
- SOAT1 (O77760) (isoform SOAT1); Chlorocebus aethiops [Ohshiro 2017]
- SOAT1 (P35610); Homo sapiens [Chang 1993, Suguro 2006, Guo 2005, Tomita 2014, Neumann 2019, Smith 2020, Ayyagari 2020, Ohshiro 2017, Farhat 2024]
- Soat1 (Q61263); Mus musculus, Mus musculus C57BL/6 [Uelmen 1995, Tomita 2014, Farhat 2024]
- Soat1 (Q61263) (gene Soat1); Mus musculus [Toledo 2013]
- SOAT2 (O75908); Homo sapiens [Song 2006, He 2015, Zhan 2016]
- SOAT2 (O75908), SOAT1 (P35610); Homo sapiens [Im 2006, Park 2007, Jeong 2005, An 2006, Rogers 2012, Ohshiro 2018]
- SOAT2 (O75908), SOAT1 (P35610) (SOAT2 (O75908): ACAT2; SOAT1 (P35610): ACAT1); Homo sapiens [Ohtawa 2013a, Ohtawa 2013b, Ohtawa 2013c]
- SOAT2 (O75908), SOAT1 (P35610) (SOAT2 (O75908): SOAT2 or ACAT2; SOAT1 (P35610): SOAT1 or ACAT1); Homo sapiens [Rogers 2015]
- SOAT2 (O75908), SOAT1 (P35610) (SOAT2 (O75908): isoform SOAT2; SOAT1 (P35610): isoform SOAT1); Homo sapiens [Iwasaki 2017]
- SOAT2 (O77759), SOAT1 (O77760) (SOAT2 (O77759): isoform ACAT2; SOAT1 (O77760): isoform ACAT1); Chlorocebus aethiops [Ohshiro 2009, Ohshiro 2008, Sakai 2008]
- SOAT2 (O77759), SOAT1 (O77760) (SOAT2 (O77759): isoform SOAT2; SOAT1 (O77760): isoform SOAT1); Chlorocebus aethiops [Ohshiro 2018]

References:
[Sgoutas 1970] Sgoutas, D.S. Effect of geometry and position of ethylenic bond upon acyl coenzyme A: cholesterol-O-acyltransferase (1970), Biochemistry, 9, 1826-1833.
[Taketani 1979] Taketani, S.; Nishino, T.; Katsuki, H. Characterization of sterol-ester synthetase in Saccharomyces cerevisiae (1979), Biochim. Biophys. Acta, 575, 148-155.
[Billheimer 1985] Billheimer, J.T. Cholesterol acyltransferase (1985), Methods Enzymol., 111, 286-293.
[Chang 1983] Chang, T.Y.; Doolittle, G.M. Acyl coenzyme A:cholesterol O-acyltransferase (1983), The Enzymes, 3rd Ed. (Boyer, P. D. , ed. ), 16, 523-539.
[Tabas 1990] Tabas, I.; Chen, L.L.; Clader, J.W.; McPhail, A.T.; Burnett, D.A.; Bartner, P.; Das, P.R.; Pramanik, B.N.; Puar, M.S.; Feinmark, S.J.; Zipkin, R.E.; Boykow, G.; Vita, G.; Tall, A.R. Rabbit and human liver contain a novel pentacyclic triterpene ester with acyl-CoA:cholesterol acyltransferase inhibitory activity (1990), J. Biol. Chem., 265, 8042-8051.
[Simpson 1980] Simpson, E.R.; Burkhart, M.F. Acyl CoA:cholesterol acyl transferase activity in human placental microsomes: inhibition by progesterone (1980), Arch. Biochem. Biophys., 200, 79-85.
[Miller 1987] Miller, L.R.; Needleman, D.H.; Brabson, J.S.; Wang, K.S.; Schroepfer, G.J. 5alpha-Cholest-8(14)-en-3beta-ol-15-one. A competitive substrate for acyl coenzyme A: cholesterol acyl transferase (1987), Biochem. Biophys. Res. Commun., 148, 934-940.
[Tavani 1982] Tavani, D.M.; Nes, W.R.; Billheimer, J.T. The sterol substrate specificity of acyl CoA:cholesterol acyltransferase from rat liver (1982), J. Lipid Res., 23, 774-781.
[Doolittle 1982a] Doolittle, G.M.; Chang, T.Y. Solubilization, partial purification, and reconstitution in phosphatidylcholine-cholesterol liposomes of acyl-CoA:cholesterol acyltransferase (1982), Biochemistry, 21, 674-679.
[Kinnunen 1988] Kinnunen, P.M.; DeMichele, A.; Lange, L.G. Chemical modification of acyl-CoA:cholesterol O-acyltransferase. 1. Identification of acyl-CoA:cholesterol O-acyltransferase subtypes by differential diethyl pyrocarbonate sensitivity (1988), Biochemistry, 27, 7344-7350.
[Helgerud 1981] Helgerud, P.; Saarem, K.; Norum, K.R. Acyl-CoA:cholesterol acyltransferase in human small intestine: its activity and some properties of the enzymic reaction (1981), J. Lipid Res., 22, 271-277.
[Erickson 1980] Erickson, S.K.; Shrewsbury, M.A.; Brooks, C.; Meyer, D.J. Rat liver acyl-coenzyme A:cholesterol acyltransferase: its regulation in vivo and some of its properties in vitro (1980), J. Lipid Res., 21, 930-941.
[Balasubramaniam 1978] Balasubramaniam, S.; Venkatesan, S.; Mitropoulos, K.A.; Peters, T.J. The submicrosomal localization of acyl-coenzyme A-cholesterol acyltransferase and its substrate, and of cholesteryl esters in rat liver (1978), Biochem. J., 174, 863-872.
[Marco 1986] Marco, C.; Morillas, L.G.; Garcia-Peregrin, E. Acyl coenzyme A:cholesterol acyltransferase in neonatal chick brain (1986), Biochim. Biophys. Acta, 875, 599-604.
[Brecher 1980] Brecher, P.; Chan, C.T. Properties of acyl-CoA:cholesterol O-acyltransferase in aortic microsomes from atherosclerotic rabbits (1980), Biochim. Biophys. Acta, 617, 458-471.
[Suckling 1983] Suckling, K.E.; Tocher, D.R.; Smellie, C.G.; Boyd, G.S. In vitro regulation of bovine adrenal cortical acyl-CoA: cholesterol acyltransferase and comparison with the rat liver enzyme (1983), Biochim. Biophys. Acta, 753, 422-429.
[Doolittle 1982b] Doolittle, G.M.; Chang, T.Y. Acyl-CoA:cholesterol acyltransferase in Chinese hamster ovary cells. Enzyme activity determined after reconstitution in phospholipid/cholesterol liposomes (1982), Biochim. Biophys. Acta, 713, 529-537.
[Kaduce 1978] Kaduce, T.L.; Schmidt, R.W.; Spector, A.A. Acylcoenzyme A:cholesterol acyltransferase activity: solubilization and reconstitution in liposomes (1978), Biochem. Biophys. Res. Commun., 81, 462-468.
[Einarsson 1989] Einarsson, K.; Benthin, L.; Ewerth, S.; Heller, G.; Staehlberg, D.; Angelin, B. Studies on acyl-coenzyme A:cholesterol acyltransferase activity in human liver microsomes (1989), J. Lipid Res., 30, 739-746.
[Cadigan 1988] Cadigan, K.M.; Chang, T.Y. A simple method for reconstitution of CHO cell and human fibroblast acyl coenzyme A:cholesterol acyltransferase activity into liposomes (1988), J. Lipid Res., 29, 1683-1692.
[Kwok 1984] Kwok, C.T.; Smith, J.L.; Pillay, S.P.; Hardie, I.R. Inactivation of acyl-CoA:cholesterol acyltransferase by magnesium-ATP in rat liver microsomes (1984), Biochem. Int., 8, 271-282.
[Chang 1993] Chang, C.C.Y.; Huh, J.Y.; Cadigan, K.M.; Chang, T.Y. Molecular cloning and functional expression of human acyl-coenzyme A:cholesterol acyltransferase cDNA in mutant Chinese hamster ovary cells (1993), J. Biol. Chem., 268, 20747-20755.
[Becker 1994] Becker, A.; Böttcher, A.; Lackner, K.J.; Fehringer, P.; Notka, F.; Aslanidis, C.; Schmitz, G. Purification, cloning, and expression of a human enzyme with acyl coenzyme A:cholesterol acyltransferase activity, which is identical to liver carboxylesterase (1994), Arterioscler. Thromb., 14, 1346-1355.
[Cheng 1995] Cheng, D.; Chang C.C.Y.; Qu, X.; Chang, T. Activation of acyl-coenzyme A:cholesterol acyltransferase by cholesterol or by oxysterol in a cell-free system (1995), J. Biol. Chem., 270, 685-695.
[Uelmen 1995] Uelmen, P.J.; Oka, K.; Sullivan, M.; Chang, C.C.Y.; Chang, T.Y.; Chan, L. Tissue-specific expression and cholesterol regulation of acylcoenzyme A:cholesterol acyltransferase (ACAT) in mice (1995), J. Biol. Chem., 270, 26192-26201.
[Green 1996] Green, S.; Steinberg, D.; Quehenberger, O. Cloning and expression in Xenopus Oocytes of a mouse homologue of the human acylcoenzyme A:cholesterol acyltransferase and its potential role in metabolism of oxidized LDL (1996), Biochem. Biophys. Res. Commun., 218, 924-929.
[Yu 1996] Yu, C.; Kennedy, N.J.; Chang, C.C.Y.; Rothblatt, J.A. Molecular cloning and characterization of two isoforms of Saccharomyces cerevisiae acyl-CoA:sterol acyltransferase (1996), J. Biol. Chem., 271, 24157-24163.
[Bhuvaneswaran 1997] Bhuvaneswaran, C.; Synouri-Vrettakou, S.; Mitropoulos, K.A. Activation of acyl-CoA:cholesterol acyltransferase in rat liver microsomes by 25-hydroxycholesterol (1997), Biochem. Pharmacol., 53, 27-34.
[Kerkhoff 1997] Kerkhoff, C.; Beuck, M.; Threige-Rasmussen, J.; Spener, F.; Knudsen, J.; Schmitz, G. Acyl-CoA binding protein (ACBP) regulates acyl-CoA:cholesterol acyltransferase (ACAT) in human mononuclear phagocytes (1997), Biochim. Biophys. Acta, 1346, 163-172.
[Chang 1997] Chang, T.Y.; Chang, C.C.Y.; Cheng, D. Acyl-coenzyme A:cholesterol acyltransferase (1997), Annu. Rev. Biochem., 66, 613-638.
[Matsuda 1998] Matsuda, H.; Hakamata, H.; Kawasaki, T.; Sakashita, N.; Miyazaki, A.; Takahashi, K.; Shichiri, M.; Horiuchi, S. Molecular cloning, functional expression and tissue distribution of rat acyl-coenzyme A:cholesterol acyltransferase (1998), Biochim. Biophys. Acta, 1391, 193-203.
[Khelef 1998] Khelef, N.; Buton, X.; Beatini, N.; Wang, H.; Meiner, V.; Chang, T.; Farese, R.V.; Maxfield, F.R.; Tabas, I. Immunolocalization of acyl-coenzyme A:cholesterol O-acyltransferase in macrophages (1998), J. Biol. Chem., 273, 11218-11224.
[Anderson 1998] Anderson, R.A.; Joyce, C.; Davis, M.; Reagan, J.W.; Clark, M.; Shelness, G.S.; Rudel, L.L. Identification of a form of acyl-CoA:cholesterol acyltransferase specific to liver and intestine in nonhuman primates (1998), J. Biol. Chem., 273, 26747-26754.
[Vajda 1999] Vajda, K.; Ferguson, M.W.J.; Shand, J.H.; Noble, R.C.; Speake, B.K. Activities of acyl-CoA:cholesterol acyltransferase and cholesteryl ester hydrolase in the yolk sac membrane of the alligator (Alligator mississippiensis) embryo (1999), Comp. Biochem. Physiol. B, 122, 301-307.
[Lee 2000] Lee, R.G.; Willingham, M.C.; Davis, M.A.; Skinner, K.A.; Rudel, L.L. Differential expression of ACAT1 and ACAT2 among cells within liver, intestine, kidney, and adrenal of nonhuman primates (2000), J. Lipid Res., 41, 1991-2001.
[Lu 2002] Lu, X.; Lin, S.; Chang, C.C.Y.; Chang, T. Mutant acyl-coenzyme A: cholesterol acyltransferase 1 devoid of cysteine residues remains catalytically active (2002), J. Biol. Chem., 277, 711-718.
[Yu 2002] Yu, C.; Zhang, Y.; Lu, X.; Chen, J.; Chang, C.C.Y.; Chang, T. Role of the N-terminal hydrophilic domain of acyl-coenzyme A:cholesterol acyltransferase 1 on the enzymes's quaternary structure and catalytic efficiency (2002), Biochemistry, 41, 3762-3769.
[Kim 2005] Kim, D.H.; Han, K.M.; Chung, I.S.; Kim, D.K.; Kim, S.H.; Kwon, B.M.; Jeong, T.S.; Park, M.H.; Ahn, E.M.; Baek, N.I. Triterpenoids from the flower of Campsis grandiflora K. Schum. as human acyl-CoA: cholesterol acyltransferase inhibitors (2005), Arch. Pharm. Res., 28, 550-556.
[Kim 2004] Kim, K.Y.; Shin, Y.K.; Park, J.C.; Kim, J.H.; Yang, H.; Han, D.M.; Paik, Y.K. Molecular cloning and biochemical characterization of Candida albicans acyl-CoA:sterol acyltransferase, a potential target of antifungal agents (2004), Biochem. Biophys. Res. Commun., 319, 911-919.
[Hori 2004] Hori, M.; Miyazaki, A.; Tamagawa, H.; Satoh, M.; Furukawa, K.; Hakamata, H.; Sasaki, Y.; Horiuchi, S. Up-regulation of acyl-coenzyme A:cholesterol acyltransferase-1 by transforming growth factor-beta1 during differentiation of human monocytes into macrophages (2004), Biochem. Biophys. Res. Commun., 320, 501-505.
[Liu 2005] Liu, J.; Chang, C.C.; Westover, E.J.; Covey, D.F.; Chang, T.Y. Investigating the allosterism of acyl coenzyme A: cholesterol acyltransferase (ACAT) by using various sterols: in vitro and intact cell studies (2005), Biochem. J., 391, 389-397.
[Zhang 2003] Zhang, Y.; Yu, C.; Liu, J.; Spencer, T.A.; Chang, C.C.; Chang, T.Y. Cholesterol is superior to 7-ketocholesterol or 7 alpha-hydroxycholesterol as an allosteric activator for acyl-coenzyme A:cholesterol acyltransferase 1 (2003), J. Biol. Chem., 278, 11642-11647.
[Temel 2003] Temel, R.E.; Gebre, A.K.; Parks, J.S.; Rudel, L.L. Compared with acyl-CoA:cholesterol O-acyltransferase (ACAT) 1 and lecithin:cholesterol acyltransferase, ACAT2 displays the greatest capacity to differentiate cholesterol from sitosterol (2003), J. Biol. Chem., 278, 47594-47601.
[Liang 2004] Liang, J.J.; Oelkers, P.; Guo, C.; Chu, P.C.; Dixon, J.L.; Ginsberg, H.N.; Sturley, S.L. Overexpression of human diacylglycerol acyltransferase 1, acyl-coa:cholesterol acyltransferase 1, or acyl-CoA:cholesterol acyltransferase 2 stimulates secretion of apolipoprotein B-containing lipoproteins in McA-RH7777 cells (2004), J. Biol. Chem., 279, 44938-44944.
[Lee 2004] Lee, J.Y.; Carr, T.P. Dietary fatty acids regulate acyl-CoA:cholesterol acyltransferase and cytosolic cholesteryl ester hydrolase in hamsters (2004), J. Nutr., 134, 3239-3244.
[Kushwaha 2004] Kushwaha, R.S.; Vandeberg, J.F.; Rodriguez, R.; Vandeberg, J.L. Cholesterol absorption and hepatic acyl-coenzyme A:cholesterol acyltransferase activity play major roles in lipemic response to dietary cholesterol and fat in laboratory opossums (2004), Metabolism, 53, 817-822.
[Lin 2003] Lin, S.; Lu, X.; Chang, C.C.; Chang, T.Y. Human acyl-coenzyme A:cholesterol acyltransferase expressed in chinese hamster ovary cells: membrane topology and active site location (2003), Mol. Biol. Cell, 14, 2447-2460.
[Gelain 2006] Gelain, A.; Barlocco, D.; Kwon, B.M.; Jeong, T.S.; Im, K.R.; Legnani, L.; Toma, L. 3-Heptylamino-5-phenylpyridazine derivatives as analogues of acyl-CoA: cholesterol acyltransferase inhibitors containing the N-heptyl-N-arylureidic moiety (2006), Arch. Pharm., 339, 645-651.
[Im 2006] Im, K.R.; Jeong, T.S.; Kwon, B.M.; Baek, N.I.; Kim, S.H.; Kim, D.K. Acyl-CoA: cholesterol acyltransferase inhibitors from Ilex macropoda (2006), Arch. Pharm. Res., 29, 191-194.
[Suguro 2006] Suguro, T.; Watanabe, T.; Kanome, T.; Kodate, S.; Hirano, T.; Miyazaki, A.; Adachi, M. Serotonin acts as an up-regulator of acyl-coenzyme A:cholesterol acyltransferase-1 in human monocyte-macrophages (2006), Atherosclerosis, 186, 275-281.
[Song 2006] Song, B.L.; Wang, C.H.; Yao, X.M.; Yang, L.; Zhang, W.J.; Wang, Z.Z.; Zhao, X.N.; Yang, J.B.; Qi, W.; Yang, X.Y.; Inoue, K.; Lin, Z.X.; Zhang, H.Z.; Kodama, T.; Chang, C.C.; Liu, Y.K.; Chang, T.Y.; Li, B.L. Human acyl-CoA:cholesterol acyltransferase 2 gene expression in intestinal Caco-2 cells and in hepatocellular carcinoma (2006), Biochem. J., 394, 617-626.
[Guo 2005] Guo, Z.Y.; Chang, C.C.; Lu, X.; Chen, J.; Li, B.L.; Chang, T.Y. The disulfide linkage and the free sulfhydryl accessibility of acyl-coenzyme A:cholesterol acyltransferase 1 as studied by using mPEG5000-maleimide (2005), Biochemistry, 44, 6537-6546.
[Park 2007] Park, Y.D.; Lee, W.S.; An, S.; Jeong, T.S. Human acyl-CoA: cholesterol acyltransferase inhibitory activities of aliphatic acid amides from Zanthoxylum piperitum DC (2007), Biol. Pharm. Bull., 30, 205-207.
[Jeong 2005] Jeong, T.; Kim, K.S.; Yu, H.; Kim, M.J.; Cho, K.; Choi, Y.; Kim, H.; Park, H.; Lee, W.S. Saucerneol B derivatives as human acyl-CoA: cholesterol acyltransferase inhibitors (2005), Bioorg. Med. Chem. Lett., 15, 385-388.
[Ban 2006] Ban, H.; Muraoka, M.; Ioriya, K.; Ohashi, N. Synthesis and biological activity of novel 4-phenyl-1,8-naphthyridin-2(1H)-on-3-yl ureas: potent acyl-CoA:cholesterol acyltransferase inhibitor with improved aqueous solubility (2006), Bioorg. Med. Chem. Lett., 16, 44-48.
[Benfatti 2007] Benfatti, F.; Cardillo, G.; Gentilucci, L.; Tolomelli, A. Synthesis and biological evaluation of unprecedented classes of spiro-beta-lactams and azido-beta-lactams as acyl-CoA:cholesterol acyltransferase inhibitors (2007), Bioorg. Med. Chem. Lett., 17, 1946-1950.
[Kharbanda 2005] Kharbanda, R.K.; Wallace, S.; Walton, B.; Donald, A.; Cross, J.M.; Deanfield, J. Systemic Acyl-CoA:cholesterol acyltransferase inhibition reduces inflammation and improves vascular function in hypercholesterolemia (2005), Circulation, 111, 804-807.
[An 2006] An, S.; Cho, K.H.; Lee, W.S.; Lee, J.O.; Paik, Y.K.; Jeong, T.S. A critical role for the histidine residues in the catalytic function of acyl-CoA:cholesterol acyltransferase catalysis: evidence for catalytic difference between ACAT1 and ACAT2 (2006), FEBS Lett., 580, 2741-2749.
[Ohshiro 2007] Ohshiro, T.; Rudel, L.L.; Omura, S.; Tomoda, H. Selectivity of microbial acyl-CoA: cholesterol acyltransferase inhibitors toward isozymes (2007), J. Antibiot., 60, 43-51.
[Zamorano-Leon 2006] Zamorano-Leon, J.J.; Fernandez-Sanchez, R.; Lopez Farre, A.J.; Lapuente-Tiana, L.; Alonso-Orgaz, S.; Sacristan, D.; Junquera, D.; Delhon, A.; Conesa, A.; Mateos-Caceres, P.J.; Macaya, C. Direct effect of F12511, a systemic inhibitor of acyl-CoA cholesterol acyltransferase on bovine aortic endothelial cells (2006), J. Cardiovasc. Pharmacol., 48, 128-134.
[Freeman 2005] Freeman, N.E.; Rusinol, A.E.; Linton, M.; Hachey, D.L.; Fazio, S.; Sinensky, M.S.; Thewke, D. Acyl-coenzyme A:cholesterol acyltransferase promotes oxidized LDL/oxysterol-induced apoptosis in macrophages (2005), J. Lipid Res., 46, 1933-1943.
[Gelain 2005] Gelain, A.; Bettinelli, I.; Barlocco, D.; Kwon, B.M.; Jeong, T.S.; Cho, K.H.; Toma, L. Mono- or diphenylpyridazines connected to N-(2,4-difluorophenyl)-N-heptylurea as acyl-CoA:cholesterol acyltransferase inhibitors (2005), J. Med. Chem., 48, 7708-7713.
[Bose 2005] Bose, C.; Bhuvaneswaran, C.; Udupa, K.B. Age-related alteration in hepatic acyl-CoA: cholesterol acyltransferase and its relation to LDL receptor and MAPK (2005), Mech. Ageing Dev., 126, 740-751.
[Song 2008] Song, M.C.; Yang, H.J.; Jeong, T.S.; Kim, K.T.; Baek, N.I. Heterocyclic compounds from Chrysanthemum coronarium L. and their inhibitory activity on hACAT-1, hACAT-2, and LDL-oxidation (2008), Arch. Pharm. Res., 31, 573-578.
[Fujiwara 2007] Fujiwara, Y.; Kiyota, N.; Hori, M.; Matsushita, S.; Iijima, Y.; Aoki, K.; Shibata, D.; Takeya, M.; Ikeda, T.; Nohara, T.; Nagai, R. Esculeogenin A, a new tomato sapogenol, ameliorates hyperlipidemia and atherosclerosis in ApoE-deficient mice by inhibiting ACAT (2007), Arterioscler. Thromb. Vasc. Biol., 27, 2400-2406.
[Parini 2008] Parini, P.; Gustafsson, U.; Davis, M.A.; Larsson, L.; Einarsson, C.; Wilson, M.; Rudling, M.; Tomoda, H.; Omura, S.; Sahlin, S.; Angelin, B.; Rudel, L.L.; Eriksson, M. Cholesterol synthesis inhibition elicits an integrated molecular response in human livers including decreased ACAT2 (2008), Arterioscler. Thromb. Vasc. Biol., 28, 1200-1206.
[Terasaka 2007] Terasaka, N.; Miyazaki, A.; Kasanuki, N.; Ito, K.; Ubukata, N.; Koieyama, T.; Kitayama, K.; Tanimoto, T.; Maeda, N.; Inaba, T. ACAT inhibitor pactimibe sulfate (CS-505) reduces and stabilizes atherosclerotic lesions by cholesterol-lowering and direct effects in apolipoprotein E-deficient mice (2007), Atherosclerosis, 190, 239-247.
[Ikenoya 2007] Ikenoya, M.; Yoshinaka, Y.; Kobayashi, H.; Kawamine, K.; Shibuya, K.; Sato, F.; Sawanobori, K.; Watanabe, T.; Miyazaki, A. A selective ACAT-1 inhibitor, K-604, suppresses fatty streak lesions in fat-fed hamsters without affecting plasma cholesterol levels (2007), Atherosclerosis, 191, 290-297.
[Pramfalk 2007] Pramfalk, C.; Angelin, B.; Eriksson, M.; Parini, P. Cholesterol regulates ACAT2 gene expression and enzyme activity in human hepatoma cells (2007), Biochem. Biophys. Res. Commun., 364, 402-409.
[An 2007] An, S.; Park, Y.; Paik, Y.; Jeong, T.; Lee, W.S. Human ACAT inhibitory effects of shikonin derivatives from Lithospermum erythrorhizon (2007), Bioorg. Med. Chem. Lett., 17, 1112-1116.
[Kitamura 2007] Kitamura, A.; Imai, S.; Yabuki, M.; Komuro, S. The new acyl-CoA cholesterol acyltransferase inhibitor SMP-797 does not interact with statins via OATP1B1 in human cryopreserved hepatocytes and oocytes expressing systems (2007), Biopharm. Drug Dispos., 28, 517-525.
[Lee 2008] Lee, J.H.; Ryu, Y.B.; Lee, B.W.; Kim, J.H.; Lee, W.S.; Park, Y.; Jeong, T.; Park, K.H. Human acyl-CoA:cholesterol acyltransferase (hACAT) inhibitory activities of triterpenoids from roots of Glycine max (L.) merr (2008), Bull. Korean Chem. Soc., 29, 615-619.
[Hans 2008] Hans, C.P.; Zerfaoui, M.; Naura, A.S.; Catling, A.; Boulares, A.H. Differential effects of PARP inhibition on vascular cell survival and ACAT-1 expression favouring atherosclerotic plaque stability (2008), Cardiovasc. Res., 78, 429-439.
[Adameova 2007] Adameova, A.; Ravingerova, T.; Svec, P.; Faberova, V.; Kuzelova, M. The myocardial infarct size-limiting and antiarrhythmic effects of acyl-CoA:cholesterol acyltransferase inhibitor VULM 1457 protect the hearts of diabetic-hypercholesterolaemic rats against ischaemia/reperfusion injury both in vitro and in vivo (2007), Eur. J. Pharmacol., 576, 114-121.
[An 2008] An, S.; Jang, Y.S.; Park, J.S.; Kwon, B.M.; Paik, Y.K.; Jeong, T.S. Inhibition of acyl-coenzyme A:cholesterol acyltransferase stimulates cholesterol efflux from macrophages and stimulates farnesoid X receptor in hepatocytes (2008), Exp. Mol. Med., 40, 407-417.
[Vojtassakova 2007] Vojtassakova, E.; Synekova, M.; Tazka, D.; Matyas, S.; Hozova, R.; Sadlonova, I.; Svec, P. Effect of VULM 1457, an ACAT inhibitor, on serum lipid levels and on real time red blood cell flow in diabetic and non-diabetic hamsters fed high cholesterol-lipid diet (2007), Gen. Physiol. Biophys., 26, 254-259.
[Das 2008a] Das, A.; Davis, M.A.; Tomoda, H.; Omura, S.; Rudel, L.L. Identification of the interaction site within acyl-CoA:cholesterol acyltransferase 2 for the isoform-specific inhibitor pyripyropene A (2008), J. Biol. Chem., 283, 10453-10460.
[Choi 2007] Choi, J.H.; Rho, M.; Lee, S.W.; Kwon, O.E.; Park, H.R.; Kang, J.Y.; Lee, S.H.; Lee, H.S.; Bae, K.H.; Kim, Y.K. Glabrol, an acyl-coenzyme A: cholesterol acyltransferase inhibitor from licorice roots (2007), J. Ethnopharmacol., 110, 563-566.
[He 2007] He, P.; Cheng, B.; Wang, Y.; Wang, H. Effect of tumor necrosis factor-alpha on acyl coenzyme A: cholesteryl acyltransferase activity and ACAT1 gene expression in THP-1 macrophages (2007), J. Huazhong Univ. Sci. Technol. Med. Sci., 27, 170-172.
[Das 2008b] Das, A.; Davis, M.A.; Rudel, L.L. Identification of putative active site residues of ACAT enzymes (2008), J. Lipid Res., 49, 1770-1781.
[Takahashi 2008] Takahashi, K.; Kasai, M.; Ohta, M.; Shoji, Y.; Kunishiro, K.; Kanda, M.; Kurahashi, K.; Shirahase, H. Novel indoline-based acyl-CoA:cholesterol acyltransferase inhibitor with antiperoxidative activity: improvement of physicochemical properties and biological activities by introduction of carboxylic acid (2008), J. Med. Chem., 51, 4823-4833.
[Miike 2008] Miike, T.; Shirahase, H.; Jino, H.; Kunishiro, K.; Kanda, M.; Kurahashi, K. Effects of an anti-oxidative ACAT inhibitor on apoptosis/necrosis and cholesterol accumulation under oxidative stress in THP-1 cell-derived foam cells (2008), Life Sci., 82, 79-84.
[Rho 2007] Rho, M.; Lee, S.W.; Park, H.R.; Choi, J.; Kang, J.Y.; Kim, K.; Lee, H.S.; Kim, Y.K. ACAT inhibition of alkamides identified in the fruits of Piper nigrum (2007), Phytochemistry, 68, 899-903.
[Lam 2008] Lam, C.; Chen, J.; Cao, Y.; Yang, L.; Wong, Y.; Yeung, S.; Yao, X.; Huang, Y.; Chen, Z. Conjugated and non-conjugated octadecaenoic acids affect differently intestinal acyl coenzyme A: Cholesterol acyltransferase activity (2008), Atherosclerosis, 198, 85-93.
[Thewke 2009] Thewke, D.; Freeman-Anderson, N.; Pickle, T.; Netherland, C.; Chilton, C. AM-251 and SR144528 are acyl CoA:cholesterol acyltransferase inhibitors (2009), Biochem. Biophys. Res. Commun., 381, 181-186.
[Asano 2009a] Asano, S.; Ban, H.; Kino, K.; Ioriya, K.; Muraoka, M. Novel 1,4-diarylpiperidine-4-methylureas as anti-hyperlipidemic agents: dual effectors on acyl-CoA:cholesterol O-acyltransferase and low-density lipoprotein receptor expression (2009), Bioorg. Med. Chem. Lett., 19, 1062-1065.
[Asano 2009b] Asano, S.; Ban, H.; Kino, K.; Ioriya, K.; Muraoka, M. Synthesis and structure-activity relationships of N-(4-amino-2,6-diisopropylphenyl)-N-(1,4-diarylpiperidine-4-yl)methylureas as anti-hyperlipidemic agents (2009), Bioorg. Med. Chem., 17, 4636-4646.
[Jin 2009] Jin, Y.; Rho, M.; Gajulapati, K.; Jung, H.; Boovanahalli, S.; Lee, J.; Song, G.; Choi, J.; Kim, Y.; Lee, K.; Choi, Y. Synthesis of a novel series of imidazo[1,2-alpha]pyridines as acyl-CoA: Cholesterol acyltransferase (ACAT) inhibitors (2009), Bull. Korean Chem. Soc., 30, 1297-1304.
[Xin 2009] Xin, C.; Yan-Fu, W.; Ping, H.; Jing, G.; Jing-Jing, W.; Chun-Li, M.; Wei, L.; Bei, C. Study of the insulin signaling pathways in the regulation of ACAT1 expression in cultured macrophages (2009), Cell Biol. Int., 33, 602-606.
[Ohshiro 2009] Ohshiro, T.; Matsuda, D.; Nagai, K.; Doi, T.; Sunazuka, T.; Takahashi, T.; Rudel, L.L.; Omura, S.; Tomoda, H. The selectivity of beauveriolide derivatives in inhibition toward the two isozymes of acyl-CoA: cholesterol acyltransferase (2009), Chem. Pharm. Bull., 57, 377-381.
[Kanome 2008] Kanome, T.; Watanabe, T.; Nishio, K.; Takahashi, K.; Hongo, S.; Miyazaki, A. Angiotensin II upregulates acyl-CoA:cholesterol acyltransferase-1 via the angiotensin II Type 1 receptor in human monocyte-macrophages (2008), Hypertens. Res., 31, 1801-1810.
[Ohshiro 2008] Ohshiro, T.; Ohte, S.; Matsuda, D.; Ohtawa, M.; Nagamitsu, T.; Sunazuka, T.; Harigaya, Y.; Rudel, L.L.; Omura, S.; Tomoda, H. Selectivity of pyripyropene derivatives in inhibition toward acyl-CoA:cholesterol acyltransferase 2 isozyme (2008), J. Antibiot., 61, 503-508.
[Sakai 2008] Sakai, K.; Ohte, S.; Ohshiro, T.; Matsuda, D.; Masuma, R.; Rudel, L.L.; Tomoda, H. Selective inhibition of acyl-CoA:cholesterol acyltransferase 2 isozyme by flavasperone and sterigmatocystin from Aspergillus species (2008), J. Antibiot., 61, 568-572.
[Choi 2008] Choi, J.H.; Rho, M.C.; Lee, S.W.; Choi, J.N.; Lee, H.J.; Bae, K.S.; Kim, K.; Kim, Y.K. Penicillium griseofulvum F1959, high-production strain of pyripyropene a, specific inhibitor of acyl-CoA: cholesterol acyltransferase 2 (2008), J. Microbiol. Biotechnol., 18, 1663-1665.
[Antalis 2009] Antalis, C.J.; Arnold, T.; Lee, B.; Buhman, K.K.; Siddiqui, R.A. Docosahexaenoic acid is a substrate for ACAT1 and inhibits cholesteryl ester formation from oleic acid in MCF-10A cells (2009), Prostaglandins Leukot. Essent. Fatty Acids, 80, 165-171.
[Locke 2008] Locke, J.; Wasan, K.; Nelson, C.; Guns, E.; Leon, C. Androgen-mediated cholesterol metabolism in LNCaP and PC-3 cell lines is regulated through two different isoforms of acyl-coenzyme A:cholesterol acyltransferase (ACAT) (2008), Prostate, 68, 20-33.
[Chang 2010] Chang, C.C.; Miyazaki, A.; Dong, R.; Kheirollah, A.; Yu, C.; Geng, Y.; Higgs, H.N.; Chang, T.Y. Purification of recombinant acyl-coenzyme A:cholesterol acyltransferase 1 (ACAT1) from H293 cells and binding studies between the enzyme and substrates using difference intrinsic fluorescence spectroscopy (2010), Biochemistry, 49, 9957-9963.
[Hu 2010] Hu, H.; Liao, H.; Zhang, J.; Wu, W.; Yan, J.; Yan, Y.; Zhao, Q.; Zou, Y.; Chai, X.; Yu, S.; Wu, Q. First identification of xanthone sulfonamides as potent acyl-CoA:cholesterol acyltransferase (ACAT) inhibitors (2010), Bioorg. Med. Chem. Lett., 20, 3094-3097.
[Ohta 2010] Ohta, M.; Takahashi, K.; Kasai, M.; Shoji, Y.; Kunishiro, K.; Miike, T.; Kanda, M.; Mukai, C.; Shirahase, H. Novel tetrahydroisoquinoline derivatives with inhibitory activities against acyl-CoA: cholesterol acyltransferase and lipid peroxidation (2010), Chem. Pharm. Bull., 58, 1066-1076.
[Rogers 2012] Rogers, M.A.; Liu, J.; Kushnir, M.M.; Bryleva, E.; Rockwood, A.L.; Meikle, A.W.; Shapiro, D.; Vaisman, B.L.; Remaley, A.T.; Chang, C.C.; Chang, T.Y. Cellular pregnenolone esterification by acyl-CoA:cholesterol acyltransferase (2012), J. Biol. Chem., 287, 17483-17492.
[Ohtawa 2013a] Ohtawa, M.; Yamazaki, H.; Ohte, S.; Matsuda, D.; Ohshiro, T.; Rudel, L.L.; Omura, S.; Tomoda, H.; Nagamitsu, T. Synthesis and structure-activity relationship of pyripyropene A derivatives as potent and selective acyl-CoA:cholesterol acyltransferase 2 (ACAT2) inhibitors: part 1 (2013), Bioorg. Med. Chem. Lett., 23, 1285-1287.
[Ohtawa 2013b] Ohtawa, M.; Yamazaki, H.; Matsuda, D.; Ohshiro, T.; Rudel, L.L.; Omura, S.; Tomoda, H.; Nagamitsu, T. Synthesis and structure-activity relationship of pyripyropene A derivatives as potent and selective acyl-CoA:cholesterol acyltransferase 2 (ACAT2) inhibitors: part 2 (2013), Bioorg. Med. Chem. Lett., 23, 2659-2662.
[Ohtawa 2013c] Ohtawa, M.; Yamazaki, H.; Ohte, S.; Matsuda, D.; Ohshiro, T.; Rudel, L.L.; Omura, S.; Tomoda, H.; Nagamitsu, T. Synthesis and structure-activity relationship of pyripyropene A derivatives as potent and selective acyl-CoA:cholesterol acyltransferase 2 (ACAT2) inhibitors: part 3 (2013), Bioorg. Med. Chem. Lett., 23, 3798-3801.
[He 2015] He, X.; Leow, K.Y.; Yang, H.; Heng, C.K. Functional characterization of two single nucleotide polymorphisms of acyl-coenzyme A:cholesterol acyltransferase 2 (2015), Gene, 566, 236-241.
[Tomita 2014] Tomita, K.; Teratani, T.; Suzuki, T.; Shimizu, M.; Sato, H.; Narimatsu, K.; Usui, S.; Furuhashi, H.; Kimura, A.; Nishiyama, K.; Maejima, T.; Okada, Y.; Kurihara, C.; Shimamura, K.; Ebinuma, H.; Saito, H.; Yokoyama, H.; Watanabe, C.; Komoto, S.; Nagao, S.; Sugiyama, K.; Aosasa, S.; Hatsuse, K.; Yamamoto, J.; Hibi, T.; Miura, S.; Hokari, R.; Kanai, T. Acyl-CoA:cholesterol acyltransferase 1 mediates liver fibrosis by regulating free cholesterol accumulation in hepatic stellate cells (2014), J. Hepatol., 61, 98-106.
[Rogers 2015] Rogers, M.A.; Liu, J.; Song, B.L.; Li, B.L.; Chang, C.C.; Chang, T.Y. Acyl-CoA:cholesterol acyltransferases (ACATs/SOATs): enzymes with multiple sterols as substrates and as activators (2015), J. Steroid Biochem. Mol. Biol., 151, 102-107.
[Toledo 2013] Toledo, J.D.; Garda, H.A.; Cabaleiro, L.V.; Cuellar, A.; Pellon-Maison, M.; Gonzalez-Baro, M.R.; Gonzalez, M.C. Apolipoprotein A-I Helsinki promotes intracellular acyl-CoA cholesterol acyltransferase (ACAT) protein accumulation (2013), Mol. Cell. Biochem., 377, 197-205.
[Zhan 2015] Zhan, Y.; Zhang, X.W.; Xiong, Y.; Li, B.L.; Nan, F.J. Design and synthesis of simple, yet potent and selective non-ring-A pyripyropene A-based inhibitors of acyl-coenzyme A: cholesterol acyltransferase 2 (ACAT2) (2015), Org. Biomol. Chem., 14, 747-751.
[Neumann 2019] Neumann, B.; Chang, C.C.Y.; Chang, T.Y. Triton X-100 or octyl glucoside inactivates acyl-CoA cholesterol acyltransferase 1 by dissociating it from a two-fold dimer to a two-fold monomer (2019), Arch. Biochem. Biophys., 671, 103-110 .
[Shibuya 2018] Shibuya, K.; Kawamine, K.; Miura, T.; Ozaki, C.; Edano, T.; Mizuno, K.; Yoshinaka, Y.; Tsunenari, Y. Design, synthesis and pharmacology of aortic-selective acyl-CoA Cholesterol O-acyltransferase (ACAT/SOAT) inhibitors (2018), Bioorg. Med. Chem., 26, 4001-4013 .
[Lin 2020] Lin, H.; Lin, C.; Mersmann, H.; Ding, S. Sterol-O acyltransferase 1 is inhibited by gga-miR-181a-5p and gga-miR-429-3p through the TGFbeta pathway in endodermal epithelial cells of Japanese quail (2020), Comp. Biochem. Physiol. B Biochem. Mol. Biol., 240, 110376 .
[Smith 2020] Smith, D.C.; Kroiss, M.; Kebebew, E.; Habra, M.A.; Chugh, R.; Schneider, B.J.; Fassnacht, M.; Jafarinasabian, P.; Ijzerman, M.M.; Lin, V.H.; Mohideen, P.; Naing, A. A phase 1 study of nevanimibe HCl, a novel adrenal-specific sterol O-acyltransferase 1 (SOAT1) inhibitor, in adrenocortical carcinoma (2020), Invest. New Drugs, 38, 1421-1429.
[Ohshiro 2018] Ohshiro, T.; Seki, R.; Fukuda, T.; Uchida, R.; Tomoda, H. Celludinones, new inhibitors of sterol O-acyltransferase, produced by Talaromyces cellulolyticus BF-0307 (2018), J. Antibiot., 71, 1000-1007 .
[Iwasaki 2017] Iwasaki, A.; Tadenuma, T.; Sumimoto, S.; Ohshiro, T.; Ozaki, K.; Kobayashi, K.; Teruya, T.; Tomoda, H.; Suenaga, K. Biseokeaniamides A, B, and C, sterol O-Acyltransferase inhibitors from an Okeania sp. marine cyanobacterium (2017), J. Nat. Prod., 80, 1161-1166 .
[Zhan 2016] Zhan, Y.; Zhang, X.; Xiong, Y.; Li, B.; Nan, F. Design and synthesis of simple, yet potent and selective non-ring-A pyripyropene A-based inhibitors of acyl-coenzyme A Cholesterol acyltransferase 2 (ACAT2) (2016), Org. Biomol. Chem., 14, 747-751 .
[Ayyagari 2020] Ayyagari, V.N.; Wang, X.; Diaz-Sylvester, P.L.; Groesch, K.; Brard, L. Assessment of acyl-CoA cholesterol acyltransferase (ACAT-1) role in ovarian cancer progression - An in vitro study (2020), PLoS ONE, 15, e0228024 .
[Ohshiro 2017] Ohshiro, T.; Kobayashi, K.; Ohba, M.; Matsuda, D.; Rudel, L.L.; Takahashi, T.; Doi, T.; Tomoda, H. Selective inhibition of sterolO-acyltransferase 1 isozyme by beauveriolide III in intact cells (2017), Sci. Rep., 7, 4163 .
[Farhat 2024] Farhat, N.Y.; Alexander, D.; McKee, K.; Iben, J.; Rodriguez-Gil, J.L.; Wassif, C.A.; Cawley, N.X.; Balch, W.E.; Porter, F.D. Sterol O-acyltransferase 1 (SOAT1) a genetic modifier of Niemann-Pick disease, type C1 (2024), Int. J. Mol. Sci., 25, 4217.